Pathway figure: Integration of the 3 major pathways that regulate skeletal muscle mass
Paper: Malnutrition in Cirrhosis: Contribution and Consequences of Sarcopenia on Metabolic and Clinical Responses. Pranav Periyalwar, et al. Clin Liver Dis. ;16(1):95-131. PMC4383161, F2
Candidate Homo sapiens genes, from OCR of the figure and alias matching: MTOR, GSK3B, PCNA

Caption: Integration of the 3 major pathways that regulate skeletal muscle mass. Myostatin and IGF1 regulate muscle growth via transcriptional and posttranslational regulation of myogenic genes. The ubiquitin proteasome pathway is responsible for proteolysis. All 3 pathways crosstalk at multiple levels, including Akt, mTOR, AMP kinase, and FOXO. PIP2, phosphatidyl inositor bisphosphate; PIP3, phosphatidylinositol 3 phosphate; IGF1R, IGF1 receptor; Alk5, activinlike kinase 5, forms a heterodimeric complex with generic TGFβ receptor for myostatin; Act IIbr, activin II b receptor; GSK, 3β glycogen synthase kinase; eIF, eukaryotic initiation factor; 4E BP1, 4 E binding protein 1; IRS 1, insulin receptor substrate that is downstream of both insulin and IGF1 receptor; MURf, muscle ring finger protein, final component in the ubiquitin proteasome pathway with atrogin; PCNA, proliferating cell nuclear antigen, a marker of satellite cell proliferation.
